# SVIP-p97/VCP-DERL1 complex

Organism: Homo sapiens

## Subunits
Derlin-1 (DERL1, UniProt Q9BUN8). Functional component of endoplasmic reticulum-associated degradation (ERAD) for misfolded lumenal proteins. May act by forming a channel that allows the retrotranslocation of misfolded proteins into the cytosol where they are ubiquitinated and degraded by the proteasome. May mediate the interaction between VCP and the degradation substrate. In case of infection by cytomegaloviruses, it plays a central role in the export from the ER and subsequent degradation of MHC class I heavy chains via its interaction with US11 viral protein, which recognizes and associates with MHC class I heavy chains. Also participates in the degradation process of misfolded cytomegalovirus US2 protein.
Small VCP/p97-interacting protein (SVIP, UniProt Q8NHG7)
Transitional endoplasmic reticulum ATPase (VCP, UniProt P55072), EC 3.6.4.6. Necessary for the fragmentation of Golgi stacks during mitosis and for their reassembly after mitosis. Involved in the formation of the transitional endoplasmic reticulum (tER). The transfer of membranes from the endoplasmic reticulum to the Golgi apparatus occurs via 50-70 nm transition vesicles which derive from part-rough, part-smooth transitional elements of the endoplasmic reticulum (tER). Vesicle budding from the tER is an ATP-dependent process. The ternary complex containing UFD1L, VCP and NPLOC4 binds ubiquitinated proteins and is necessary for the export of misfolded proteins from the ER to the cytoplasm, where they are degraded by the proteasome. The NPLOC4-UFD1L-VCP complex regulates spindle disassembly at the end of mitosis and is necessary for the formation of a closed nuclear envelope. Regulates E3 ubiquitin-protein ligase activity of RNF19A (By similarity). Component of the VCP/p97-AMFR/gp78 complex that participates in the final step of the sterol-mediated ubiquitination and endoplasmic reticulum-associated degradation (ERAD) of HMGCR. Also involved in DNA damage response: recruited to double-strand breaks (DSBs) sites in a RNF8- and RNF168-dependent manner and promotes the recruitment of TP53BP1 at DNA damage sites. Recruited to stalled replication forks by SPRTN: may act by mediating extraction of DNA polymerase eta (POLH) to prevent excessive translesion DNA synthesis and limit the incidence of mutations induced by DNA damage.